Caption: TGF-ß, activin or nodal ligands binds to a type II receptor dimer, which then recruit a type I receptor dimer. The type II receptor phosphorylates serine residues of the type I receptors leading to activation of the protein. Activated type I receptors phosphorylate its downstream targets SMAD2/3 (i.e. R-Smads) which then form hetero-oligomeric complexes with the co-SMAD, SMAD4 and translocate to the nucleus to bind DNA at sequence-specific DNA motifs to regulate gene expression. The heteromeric SMAD complex also interacts with various co-regulators for transcriptional activation or repression. SMAD7 can inhibit the phosphorylation of SMAD2 and SMAD3. BMP signalling functions in a similar pattern. BMP6 and BMP7 bind to their type II receptor which then recruits the type I receptors, ALK3 or ALK6. In contrast, BMP2 and BMP4 bind first to their type I receptor which then recruits the type II receptor ACTRII or BMPRII. Activation of the receptor complex results in phosphorylation of the receptors and then leads to phosphorylation of SMAD1/5/8 which form hetero-oligomeric complexes with the SMAD4. The heteromeric SMAD complex translocate to the nucleus to bind DNA at specific DNA motifs and thereby regulate BMP-target genes. Co-regulators might interact with this complex and modulate BMP-mediated gene expression. SMAD6/7 can inhibit the phosphorylation of SMAD1/5/8 and subsequently inhibit BMP pathway.
Paper: Regulatory RNAs controlling vascular (dys)function by affecting TGF-ß family signalling. Kondababu Kurakula, et al. EXCLI J. 2015;14:832-850. PMC4743484, F1
Pathway figure: Regulatory RNAs controlling vascular (dys)function by affecting TGF-ß family signalling
